MNXR191628: yatein synthase

Reaction: O4,O5--dimethylthujaplicatin (MNXM147807) + H(+) (MNXM1) + O2 (MNXM735438) + NADPH (MNXM738702) = (-)-yatein (MNXM50741) + NADP(+) (MNXM5) + 2 H2O (WATER)
Mass and charge balanced.
Compounds:
- O4,O5--dimethylthujaplicatin (MNXM147807; metacycM:CPD-17594), C22H26O7, charge 0, SMILES COC1=CC(C[C@H]2COC(=O)[C@@H]2CC2=CC(OC)=C(OC)C(OC)=C2)=CC=C1O
- H(+) (MNXM1; mnx:PROTON), H, charge 1, SMILES [H+]
- O2 (MNXM735438; chebi:15379), O2, charge 0, SMILES O=O
- NADPH (MNXM738702; chebi:57783), C21H26N7O17P3, charge -4, SMILES NC(=O)C1=CN([C@@H]2O[C@H](COP(=O)([O-])OP(=O)([O-])OC[C@H]3O[C@@H](N4C=NC5=C4N=CN=C5N)[C@H](OP(=O)([O-])[O-])[C@@H]3O)[C@@H](O)[C@H]2O)C=CC1
- (-)-yatein (MNXM50741; chebi:4553), C22H24O7, charge 0, SMILES COC1=CC(C[C@H]2C(=O)OC[C@@H]2CC2=CC3=C(C=C2)OCO3)=CC(OC)=C1OC
- NADP(+) (MNXM5; chebi:58349), C21H25N7O17P3, charge -3, SMILES NC(=O)C1=CC=C[N+]([C@@H]2O[C@H](COP(=O)([O-])OP(=O)([O-])OC[C@H]3O[C@@H](N4C=NC5=C4N=CN=C5N)[C@H](OP(=O)([O-])[O-])[C@@H]3O)[C@@H](O)[C@H]2O)=C1
- H2O (WATER; mnx:WATER), H2O, charge 0, SMILES [H]O[H]

The same reaction in each source database:
- ModelSEED rxn43537 (yatein synthase): NADPH + O2 + H+ + O4,O5--dimethylthujaplicatin = 2 H2O + NADP + Dihydroanhydropodorhizol
